MNXR143773: glycogenin

Reaction: UDP (MNXM1102128) + alpha-D-glucosyl-L-tyrosyl residue (MNXM8658) = UDP-alpha-D-glucose (MNXM1364019) + Glycogenin (MNXM93437)
Not balanced or not checked.
Compounds:
- UDP (MNXM1102128; chebi:58223), C9H11N2O12P2, charge -3, SMILES O=C1C=CN([C@@H]2O[C@H](COP(=O)([O-])OP(=O)([O-])[O-])[C@@H](O)[C@H]2O)C(=O)N1
- alpha-D-glucosyl-L-tyrosyl residue (MNXM8658; chebi:140573), C15H19NO7*2, charge 0, SMILES [*]N[C@@H](CC1=CC=C(O[C@H]2O[C@H](CO)[C@@H](O)[C@H](O)[C@H]2O)C=C1)C([*])=O
- UDP-alpha-D-glucose (MNXM1364019; chebi:58885), C15H22N2O17P2, charge -2, SMILES O=C1C=CN([C@@H]2O[C@H](COP(=O)([O-])OP(=O)([O-])O[C@H]3O[C@H](CO)[C@@H](O)[C@H](O)[C@H]3O)[C@@H](O)[C@H]2O)C(=O)N1
- Glycogenin (MNXM93437; keggC:C01702), C10H10N2O3*2, charge 0, SMILES [*]NC(=O)[C@H](CC1=CC=C(O)C=C1)NC([*])=O
EC numbers: 2.4.1.186 (glycogenin glucosyltransferase)

The same reaction in each source database:
- MetaCyc GLYCOGENIN-GLUCOSYLTRANSFERASE-RXN: UDP-alpha-D-glucose + a [glycogenin] => an alpha-D-glucosyl-[glycogenin] + UDP + H+
- ModelSEED rxn19861 (glycogenin; GLYCOGENIN-GLUCOSYLTRANSFERASE-RXN.c; UDP-alpha-D-glucose:glycogenin alpha-D-glucosyltransferase; UDP-glucose:glycogenin glucosyltransferase; glycogenin glucosyltransferase; priming glucosyltransferase): GLYCOGENIN + UDP-GLUCOSE = UDP + GLUCOSYL-GLYCOGENIN
- ModelSEED rxn38126 (GLYCOGENIN-GLUCOSYLTRANSFERASE-RXN.e; UDP-alpha-D-glucose:glycogenin alpha-D-glucosyltransferase; UDP-glucose:glycogenin glucosyltransferase; glycogenin; glycogenin glucosyltransferase; priming glucosyltransferase): GLYCOGENIN + UDP-GLUCOSE = UDP + GLUCOSYL-GLYCOGENIN
- ModelSEED rxn38127 (GLYCOGENIN-GLUCOSYLTRANSFERASE-RXN.g; UDP-alpha-D-glucose:glycogenin alpha-D-glucosyltransferase; UDP-glucose:glycogenin glucosyltransferase; glycogenin; glycogenin glucosyltransferase; priming glucosyltransferase): GLYCOGENIN + UDP-GLUCOSE = UDP + GLUCOSYL-GLYCOGENIN
- ModelSEED rxn38128 (GLYCOGENIN-GLUCOSYLTRANSFERASE-RXN.w; UDP-alpha-D-glucose:glycogenin alpha-D-glucosyltransferase; UDP-glucose:glycogenin glucosyltransferase; glycogenin; glycogenin glucosyltransferase; priming glucosyltransferase): GLYCOGENIN + UDP-GLUCOSE = UDP + GLUCOSYL-GLYCOGENIN
